Oligodendrocyte precursor mitogen PDGF stimulates proliferation by activation of AvB3 integrins
The oligodendrocyte precursor mitogen PDGF stimulates proliferation by activation of αvβ3 integrins. Wia Baron, et al. EMBO J. 2002 Apr 15;21(8):1957-1966. PMC125971

Fig. 8. Model for oligodendrocyte progenitor proliferation. As the levels of soluble growth factors in vivo are both limiting and too low to induce OP proliferation by themselves, local co-signals are needed to keep OPs proliferative and unable to differentiate prematurely. So, for example, by contacting integrin αvβ3 ligands, such as Vn on adjacent cells (neurons and astrocytes), a proliferative OP response can be induced at physiological PDGF concentrations. Upon both integrin αvβ3 engagement and PDGFαR ligand binding, the PDGFαR is sequestered to discrete detergent-insoluble membrane signalling platforms. In these membrane compartments, the PDGFαR is able to (further) activate integrin αvβ3 via a PKC-dependent signalling pathway. As a consequence, OP proliferation is induced via an integrin αvβ3-mediated PI3K-pp70 S6K-dependent signalling pathway. The fact that OP proliferation is dependent on the simultaneous action of a local, short-range signal (integrin ligand) and a more general, long-range signal (soluble growth factor) makes it possible for OP proliferation to be tightly regulated.

Automatic matches of the figure's words to Homo sapiens gene names (unchecked): PRKCG, PIK3CA, PRKCE, PRKCA, PRKCB, PRKCD, PDGFB, PDGFC, PIK3R6, PIK3R4, PRKCH, PIK3R3, PIK3CG, PRKD3, PRKCQ, PDGFD, PDGFA, PIK3CD, PIK3R5, PIK3CB, PRKCZ, PRKCI
